A KEGG ortholog group

## Pathways
- Cell cycle - yeast (map04111)

## Functional classification
- KEGG Orthology (KO) > Brite Hierarchies > Protein families: genetic information processing > Chromosome and associated proteins
- KEGG Orthology (KO) > Brite Hierarchies > Protein families: genetic information processing > DNA repair and recombination proteins
- Chromosome and associated proteins > Eukaryotic type > Sister chromatid cohesion proteins > Fork protection complex
- DNA repair and recombination proteins > Eukaryotic type > Check point factors > FPC (fork protection complex)

This ortholog is mediator of replication checkpoint protein 1.
KEGG ortholog K11272
Symbol: MRC1

## Genes in model organisms
- Saccharomyces cerevisiae (budding yeast): MRC1
- Schizosaccharomyces pombe (fission yeast): mrc1

## References
- Osborn AJ and Elledge SJ. Mrc1 is a replication fork component whose phosphorylation in response to DNA replication stress activates Rad53. Genes Dev 17:1755-67 (2003) doi:10.1101/gad.1098303
